MNXR102113: O antigen polymerase 10 periplasm

Reaction: Undecaprenyl-diphosphate-galactose-rhamnose-mannose-abequose (MNXM1094367) + Undecaprenyl-diphosphate-O-antigene-10x (MNXM148537) = undecaprenyl diphosphate (MNXM1364680) + Undecaprenyl-diphosphate-O-antigene-11x (MNXM148538)
Not balanced or not checked.
Compounds:
- Undecaprenyl-diphosphate-galactose-rhamnose-mannose-abequose (MNXM1094367; biggM:udcdpgalrmnmanabe)
- Undecaprenyl-diphosphate-O-antigene-10x (MNXM148537; biggM:udcdp10Oag)
- undecaprenyl diphosphate (MNXM1364680; chebi:53042), C55H92O7P2, charge 0, SMILES CC(C)=CCCC(C)=CCCC(C)=CCCC(C)=CCCC(C)=CCCC(C)=CCCC(C)=CCCC(C)=CCCC(C)=CCCC(C)=CCCC(C)=CCOP(=O)(O)OP(=O)(O)O
- Undecaprenyl-diphosphate-O-antigene-11x (MNXM148538; biggM:udcdp11Oag)

The same reaction in each source database:
- BiGG OAP10pp (O antigen polymerase 10 periplasm): H+ + Undecaprenyl diphosphate + Undecaprenyl-diphosphate-O-antigene-11x = Undecaprenyl-diphosphate-galactose-rhamnose-mannose-abequose + Undecaprenyl-diphosphate-O-antigene-10x
